HDL_assembly
Type: phenotype
Organism: Homo sapiens
Identifier: SIGNOR-PH61

Curated causal relations that act on it:
1. ABCA1 (Phospholipid-transporting ATPase ABCA1) up-regulates HDL_assembly (phenotype) (indirect).
  Evidence (PMID 23077142; Homo sapiens): Cholesterol efflux is the first step in the formation of HDL, which is initiated through the action of ATP binding cassette transporter (ABC) A1 on apolipoprotein (apo) A-I that produces nascent HDL (nHDL).
2. ABCA7 (Phospholipid-transporting ATPase ABCA7) up-regulates HDL_assembly (phenotype) (indirect).
  Evidence (PMID 14570867; Mus musculus): Transfected ABCA7-GFP induced apolipoprotein-mediated assembly of cholesterol-containing HDL also in L929 cells, which otherwise generate only cholesterol-deficient HDL with their endogenous ABCA1.
3. ABCG1 (ATP-binding cassette sub-family G member 1) up-regulates HDL_assembly (phenotype) (indirect).
  Evidence (PMID 16054053; Homo sapiens): ABCG1 has a critical role in mediating cholesterol efflux to HDL and preventing cellular lipid accumulation. cholesterol efflux to HDL specifically requires ABCG1, whereas efflux to apoA1 requires ABCA1. These studies identify Abcg1 as a key gene involved in both cholesterol efflux to HDL and in tissue lipid homeostasis.
4. APOA1 (Apolipoprotein A-I) up-regulates HDL_assembly (phenotype) (indirect).
  Evidence (PMID 23077142; Homo sapiens): Cholesterol efflux is the first step in the formation of HDL, which is initiated through the action of ATP binding cassette transporter (ABC) A1 on apolipoprotein (apo) A-I that produces nascent HDL (nHDL).
5. HDLBP (Vigilin) up-regulates HDL_assembly (phenotype) (indirect).
  Evidence (PMID 9925647; Homo sapiens): HBP/vigilin binds HDL and apoA-I on ligand blots; conceivably therefore apoA-I may interact with cytoplasmic vigilin promoting changes in cholesterol flux.